Reaction: Geranyl diphosphate <-> Diphosphate + Limonene (SABIO-RK)

Coprinopsis cinerea: Acting on phosphates (EC 4.2.3), COP6 (A8NCK5). Source: Sesquiterpene synthases Cop4 and Cop6 from Coprinus cinereus: catalytic promiscuity and cyclization of farnesyl pyrophosphate geometric isomers (PMID 20419721).
  - Geranyl diphosphate => Limonene + Diphosphate; cofactor Mg2+; recombinant; pH 8, 30 °C; kcat 0.035 ± 0.003 s^-1, concentration(unknown compound) 0.2 mg/ml, Km(Geranyl diphosphate) 1.5e-06 ± 6e-07 M, concentration(Geranyl diphosphate) 1e-06 to 0.0001 M, kcat/Km(Geranyl diphosphate) 2.4e+04 M^-1 s^-1, concentration(Mg2+) 0.01 M